# SEC14L4, SEC14-like 4 (S. cerevisiae) (Macaca mulatta)

Lipid-related gene in the LIPID MAPS Proteome Database (LMP014809). Gene ID 715914. UniProt F6VSW3.

Alternate names: SEC14-like 4 (S. cerevisiae);
Map Location: chromosome:10
GO function: transporter activity (IEA)
GO component: integral component of membrane (IEA); intracellular (IEA)